Caption: Insulin resistance in obesity and type 2 diabetes occurs because of a block in the transmission of the insulin signal through PI-3 kinase. The MAP kinase pathway is not affected. Increasing insulin availability to overcome the blockade of the metabolic pathway leads to an exaggerated activation of the mitogenic pathway.
Paper: Insulin: Potential Negative Consequences of Early Routine Use in Patients With Type 2 Diabetes. Harold E. Lebovitz. Diabetes Care. 2011 May;34(Suppl 2):S225-S230. PMC3632184, F3
Pathway figure: Insulin resistance in obesity and type 2 diabetes occurs because of a block in the transmission of the insulin signal through PI-3 kinase
